OptFlux repository model iVS941: Cholesterol metabolism
Organism: Methanosarcina acetivorans C2A
1 reaction and 5 genes.
The model file names no subsystems; reactions are grouped by the subsystem or pathway that their identifiers have in BiGG, VMH, KEGG or MetaCyc, so a group may be only a fragment of its pathway.

- Farnesyl diphosphate + Isopentenyl diphosphate -> Geranylgeranyl diphosphate + Diphosphate in the cytosol. farnesyltranstransferase (EC 2.5.1.29), encoded by MA_RS03185 or MA_RS21655 or MA_RS09525 or uppS or MA_RS23015.

Genes: MA_RS03185, MA_RS21655, MA_RS09525, uppS, MA_RS23015